MSC-Exosomes Carrying miRNA – Could they Enhance Tocilizumab Activity in Neuropathology of COVID-19?
MSC-Exosomes Carrying miRNA – Could they Enhance Tocilizumab Activity in Neuropathology of COVID-19?. Iago C. Schultz, et al. Stem Cell Rev Rep. 2023;19(1):279-283. PMC9261118, F1

Mechanism of action of the monoclonal antibody anti-IL-6R (Tocilizumab) and the mesenchymal stem cells derived exosomes carrying microRNAs (miRNAs). The neutralizing antibody Tocilizumab attach and inhibit the activation of the signaling pathway started by the IL-6 reducing the patient inflammatory state. Due to their nanosized diameter, the exosomes can cross the central nervous system natural barriers (BBB and CSF) and release the small and non-coding miRNAs inside the target cell cytoplasm. The miRNAs perform a post-transcriptional activity by binding to the IL-6 complex mRNAs (IL6, IL6R and IL6ST) through perfect and imperfect base pairing stopping protein translation and attenuate the inflammation and consequently blood coagulation inside microvasculation of the CNS
